Organism: Homo sapiens
Type: enzyme
EC: 3.5.1.2
Location: Cytoplasmic; Mitochondrion
General function: Involved in glutaminase activity
Specific function: Plays an important role in the regulation of glutamine catabolism. Promotes mitochondrial respiration and increases ATP generation in cells by catalyzing the synthesis of glutamate and alpha-ketoglutarate. Increases cellular anti-oxidant function via NADH and glutathione production. May play a role in preventing tumor proliferation.
Domains: Ank (PF00023), Glutaminase (PF04960)

Reactions
reaction R00256 (experimental data)
reaction R01579 (experimental data)

Associated metabolites
Ammonia; L-Glutamine (PMID 17078002, 17159152, 16142895, 16263711, 17267261); L-Glutamic acid (PMID 17373776, 17321558, 16793004); D-Glutamine; D-Glutamic acid; Famotidine; Water

Pathways
2-Hydroxyglutric Aciduria (D And L Form) (SMP00136); 4-Hydroxybutyric Aciduria/Succinic Semialdehyde Dehydrogenase Deficiency (SMP00243); Alanine, aspartate and glutamate metabolism (map00250); Arginine and proline metabolism (map00330); Argininemia (SMP00357); Argininosuccinic Aciduria (SMP00003); Carbamoyl Phosphate Synthetase Deficiency (SMP00002); Citrullinemia Type I (SMP00001); D-Glutamine and D-glutamate metabolism (map00471); GABAergic synapse (map04727); Glutamate Metabolism (SMP00072); Glutamatergic synapse (map04724); Glutaminolysis and Cancer (SMP02298); Homocarnosinosis (SMP00385); Hyperinsulinism-Hyperammonemia Syndrome (SMP00339); Nitrogen metabolism (map00910); Ornithine Transcarbamylase Deficiency (OTC Deficiency) (SMP00205); Proximal tubule bicarbonate reclamation (map04964); Succinic semialdehyde dehydrogenase deficiency (SMP00567); The oncogenic action of 2-hydroxyglutarate (SMP02291); The oncogenic action of D-2-hydroxyglutarate in  Hydroxygluaricaciduria (SMP02359); The oncogenic action of L-2-hydroxyglutarate in  Hydroxygluaricaciduria (SMP02358); Urea Cycle (SMP00059); Warburg Effect (SMP00654)

Gene Ontology
Biological process: cellular nitrogen compound metabolic process; cellular amino acid biosynthetic process; regulation of apoptotic process; reactive oxygen species metabolic process; glutamine metabolic process; glutamate secretion; neurotransmitter secretion
Cellular component: mitochondrial matrix
Function: hydrolase activity, acting on carbon-nitrogen (but not peptide) bonds, in linear amides; glutaminase activity; hydrolase activity, acting on carbon-nitrogen (but not peptide) bonds; hydrolase activity; catalytic activity
Molecular function: glutaminase activity
Process: glutamine metabolic process; glutamine family amino acid metabolic process; metabolic process; cellular amino acid and derivative metabolic process; cellular metabolic process; cellular amino acid metabolic process

References
PMID 10620514, PMID 11163757, PMID 12444921

Protein: Glutaminase liver isoform, mitochondrial (gene GLS2, UniProt Q9UI32, HMDBP00675, locus 12q13); also called GLS, L-glutaminase, L-glutamine amidohydrolase, SubName: L-glutaminase